Ultra-long-chain mono-unsaturated trans-2-enoyl-[acyl-carrier protein]
KEGG compound C22868
Also called: Ultra-long-chain mono-unsaturated trans-2-enoyl-[acp]

Properties
Formula: C5H6OSR(R1)

Reactions
Ultra-long-chain mono-unsaturated (3R)-3-hydroxyacyl-[acyl-carrier protein] <=> Ultra-long-chain mono-unsaturated trans-2-enoyl-[acyl-carrier protein] + H2O (R13268, EC 4.2.1.-)
Ultra-long-chain mono-unsaturated acyl-[acyl-carrier protein] + NAD+ <=> Ultra-long-chain mono-unsaturated trans-2-enoyl-[acyl-carrier protein] + NADH + H+ (R13269, EC 1.3.1.118)

Pathways
Mycolic acid biosynthesis (map00074)
Metabolic pathways (map01100)
Biosynthesis of secondary metabolites (map01110)

Modules
Meromycolic acid biosynthesis, initiation and elongation FAS II (KasA) (M00885)
Meromycolic acid biosynthesis, initiation and elongation FAS II (KasA and KasB) (M00886)

Comment
Generic compound in reaction hierarchy
S-R = acyl-carrier protein
R1 = mono-unsaturated ultra-long-chain

Cross-references
PubChem: 497620220
